MNXR100821: L-isoleucine transport via ABC system

Reaction: H(+) (MNXM1) [side 1] + ADP (MNXM40333) [side 1] + L-isoleucine (MNXM728337) [side 1] + phosphate (MNXM9) [side 1] = ATP (MNXM3) [side 1] + L-isoleucine (MNXM728337) [side 2] + H2O (WATER) [side 1]
Mass and charge balanced. Transport between compartments.
EC numbers: 3.6.3.22 (Transferred entry: 7.4.2.2); 7.4.2.2 (ABC-type nonpolar-amino-acid transporter)

The same reaction in each source database:
- BiGG ILEabc (L-isoleucine transport via ABC system): ADP C10H12N5O10P2 [cytosol] + H+ [cytosol] + L-Isoleucine [cytosol] + Phosphate [cytosol] = ATP C10H12N5O13P3 [cytosol] + H2O H2O [cytosol] + L-Isoleucine [extracellular]
- BiGG ILEabcpp (L-isoleucine transport via ABC system (periplasm)): ADP C10H12N5O10P2 [cytosol] + H+ [cytosol] + L-Isoleucine [cytosol] + Phosphate [cytosol] = ATP C10H12N5O13P3 [cytosol] + H2O H2O [cytosol] + L-Isoleucine [periplasm]
- MetaCyc ABC-15-RXN: ATP [inside] + L-isoleucine [outside] + H2O [inside] => ADP [inside] + phosphate [inside] + L-isoleucine [inside] + H+ [inside]
- ModelSEED rxn05179 (nonpolar-amino-acid-transporting ATPase; 3.6.3.22-RXN.ce.metaexp.ILE_ILE; ABC-15-RXN.cp; ATP phosphohydrolase (nonpolar-amino-acid-transporting); L-Isoleucine-ABC transport; L-isoleucine transport via ABC system; L-isoleucinetransportviaABCsystem): H2O [inside] + ATP [inside] + L-Isoleucine [outside] = ADP [inside] + Phosphate [inside] + H+ [inside] + L-Isoleucine [inside]
- ModelSEED rxn08745 (ABC-15-RXN.cp; ATP phosphohydrolase (nonpolar-amino-acid-transporting); L-Isoleucine-ABC transport; L-isoleucine transport via ABC system; L-isoleucinetransportviaABCsystem; nonpolar-amino-acid-transporting ATPase): H2O [inside] + ATP [inside] + L-Isoleucine [outside] = ADP [inside] + Phosphate [inside] + H+ [inside] + L-Isoleucine [inside]
- VMH ILEabc: Water [cytosol] + ATP [cytosol] + L-isoleucine [extracellular] => h [cytosol] + ADP [cytosol] + hydrogenphosphate [cytosol] + L-isoleucine [cytosol]
- VMH ILEabcpp: Water [cytosol] + ATP [cytosol] + L-isoleucine [periplasm] => h [cytosol] + ADP [cytosol] + hydrogenphosphate [cytosol] + L-isoleucine [cytosol]
